Organism: Bos taurus
Type: enzyme

Associated metabolites
D-Mannose

Protein: Mannose receptor (UniProt Q7M2U1, BMDBP01905)